Curated chemical-gene interactions, Comparative Toxicogenomics Database
Organism: Oryctolagus cuniculus

The compound results in decreased activity of protein:
- SLC12A4 (PMID 10913127)

Compound: Bumetanide (MeSH D002034)
